Phenylbutazone
Cricetulus griseus, Comparative Toxicogenomics Database, MeSH D010653

Interactions in context:
- Phenylbutazone inhibits the reaction [CYP2C9 protein affects the hydroxylation of Tolbutamide] (PMID 9004453)
